MNXR105457: Virtual reaction/potential definition

Reaction: NADH = NADH-redox-potential + NAD(+)
Not balanced or not checked.
Compounds:
- NADH (MNXM10; chebi:57945), C21H27N7O14P2, charge -2, SMILES NC(=O)C1=CN([C@@H]2O[C@H](COP(=O)([O-])OP(=O)([O-])OC[C@H]3O[C@@H](N4C=NC5=C4N=CN=C5N)[C@H](O)[C@@H]3O)[C@@H](O)[C@H]2O)C=CC1
- NADH-redox-potential (MNXM163520; biggM:HC02112)
- NAD(+) (MNXM8; chebi:57540), C21H26N7O14P2, charge -1, SMILES NC(=O)C1=CC=C[N+]([C@@H]2O[C@H](COP(=O)([O-])OP(=O)([O-])OC[C@H]3O[C@@H](N4C=NC5=C4N=CN=C5N)[C@H](O)[C@@H]3O)[C@@H](O)[C@H]2O)=C1

The same reaction in each source database:
- BiGG r1321 (Virtual reaction/potential definition): Nicotinamide adenine dinucleotide + NADH-redox-potential = Nicotinamide adenine dinucleotide - reduced
- BiGG r1322 (Virtual reaction/potential definition): Nicotinamide adenine dinucleotide + NADH-redox-potential = Nicotinamide adenine dinucleotide - reduced
- BiGG r1323 (Virtual reaction/potential definition): Nicotinamide adenine dinucleotide + NADH-redox-potential = Nicotinamide adenine dinucleotide - reduced
- BiGG r1324 (Virtual reaction/potential definition): Nicotinamide adenine dinucleotide + NADH-redox-potential = Nicotinamide adenine dinucleotide - reduced
